stx19 (ZFIN:ZDB-GENE-150909-2)
GO-CAM causal activity model. Organism: Danio rerio.

Other statements:
- stx19 (located in cytoplasm) [direct assay: PMID 25139857]